# hsa-miR-3607-5p

Organism: Homo sapiens
Source: miRTarBase
Content: experimentally tested microRNA to target interactions; genes are those of the organism named

Weak evidence from HITS-CLIP, PMID 19536157 (10):
MCMBP, NUP98, ZG16, TNFRSF1B, FMNL2, TNPO3, CMTM4, MS4A1, SOX5, METTL15

Weak evidence from HITS-CLIP, PMID 21572407 (1):
TMEM184B

Weak evidence from HITS-CLIP, PMID 23313552 (3):
IRS2, CALU, IL6ST

Weak evidence from HITS-CLIP, PMID 23824327 (10):
MAP2K2, NPR1, FAM169BP, PRR13, NFE2L1, DSG2, HSPD1, BLOC1S5, DGKE, NDUFB5

Weak evidence from HITS-CLIP, PMID 24906430 (1):
RAB7A

Weak evidence from HITS-CLIP, PMID 28735896 (2):
- ABCF1 (ATP binding cassette subfamily F member 1)
- RASSF4 (Ras association domain family member 4)

Weak evidence from PAR-CLIP, HITS-CLIP, PMID 21572407 (1):
RAB11FIP3

Weak evidence from PAR-CLIP, PMID 20371350 (9):
AP3S2, ARPIN-AP3S2, BTG2, FOXK1, PAWR, SESN3, SURF4, ZNF268, ZNF791

Weak evidence from PAR-CLIP, PMID 21572407 (10):
DICER1, DNAJB4, PLEKHA1, B3GNT2, ZDHHC16, RCC2, PLCB1, PPP2R5C, TMEM101, ZNF585B

Weak evidence from PAR-CLIP, PMID 22100165 (4):
ALPK3, CDCP1, CYP11B2, LINC02910

Weak evidence from PAR-CLIP, PMID 23446348 (6):
- COMTD1 (catechol-O-methyltransferase domain containing 1)
- MED12L (mediator complex subunit 12L)
- NUP62 (nucleoporin 62)
- PPIL1 (peptidylprolyl isomerase like 1)
- RFT1 (RFT1 glycolipid translocator homolog)
- ZNF703 (zinc finger protein 703)

Weak evidence from PAR-CLIP, PMID 23592263 (7):
MRPS21 PEDS1 PEDS1-UBE2V1 SIN3B SLC16A6 UBE2V1 ZNF24

Weak evidence from PAR-CLIP, PMID 26701625 (3):
- FGF19 (fibroblast growth factor 19)
- SKI (SKI proto-oncogene)
- UBE2D3 (ubiquitin conjugating enzyme E2 D3)

Weak evidence from PAR-CLIP, PMID 27292025 (5):
CAPZA1, POTED, LUZP1, ESS2, HOXA11
